A biotransformation pathway from the EAWAG-BBD package
The following methionine catabolism pathway is widespread. The enzyme from Pseudomonas putida has been purified and characterized. One product of the enzyme reaction, methanethiol, is sufficiently volatile to be significantly lost to the biological system by the organism generating it. Its further metabolism is often carried out by other bacteria. For example, it might be further methylated to dimethyl sulfide, as in the Dimethyl Sulfoxide & Organosulfide Cycle Map. The following threonine catabolism pathway is initiated by threonine dehydratase which has been cloned and sequenced from Escherichia coli (Datta et al, 1987). The enzyme is induced anaerobically and catalyzes the transformation of L-threonine to ammonia and 2-ketobutyrate. The latter may be further converted into propionyl-CoA and formate by 2-ketobutyrate formate-lyase which is also found in Escherichia coli, as described by Hesslinger et al (1998).

Pathway: Methionine and Threonine (enviPath, EAWAG-BBD).